Pathway: glycogen biosynthesis
Organism: Shigella flexneri serotype 5b (strain 8401)

Class: Glycan biosynthesis

Member: Glycogen synthase, gene glgA (SFV_3438), UniProt Q0SZN5, EC 2.4.1.21
  [(1->4)-alpha-D-glucosyl](n) + ADP-alpha-D-glucose = [(1->4)-alpha-D-glucosyl](n+1) + ADP + H(+) [RHEA:18189]
  Evidence for the pathway: by sequence model
Member: 1,4-alpha-glucan branching enzyme GlgB, gene glgB (SFV_3441), UniProt Q0SZN2, EC 2.4.1.18
  Transfers a segment of a (1->4)-alpha-D-glucan chain to a primary hydroxy group in a similar glucan chain.
  Evidence for the pathway: by sequence model
Member: Glucose-1-phosphate adenylyltransferase, gene glgC (SFV_3439), UniProt Q0SZN4, EC 2.7.7.27
  alpha-D-glucose 1-phosphate + ATP + H(+) = ADP-alpha-D-glucose + diphosphate [RHEA:12120]
  Regulation: Allosterically activated by fructose-1,6-bisphosphate (F16BP) and inhibited by AMP.
  Evidence for the pathway: by sequence model
